Sec24b (MGI:MGI:2139764)
Organism: Mus musculus
Type: Gene Ontology causal activity model

Annotated activities:
- Sec24b acts causally upstream of or within lung lobe morphogenesis [PMID 20215345]
- Sec24b acts causally upstream of or within circulatory system development [PMID 20215345]
- Sec24b acts causally upstream of or within outflow tract morphogenesis [PMID 20215345]
- Sec24b acts causally upstream of or within coronary artery morphogenesis [PMID 20215345]
- Sec24b acts causally upstream of or within regulation of cargo loading into COPII-coated vesicle [PMID 19966784]
- Sec24b acts causally upstream of or within pulmonary artery morphogenesis [PMID 20215345]
- Sec24b acts causally upstream of or within regulation of establishment of planar polarity involved in neural tube closure [PMID 19966784]
- Sec24b acts causally upstream of or within aorta morphogenesis [PMID 20215345]
- Sec24b acts causally upstream of or within auditory receptor cell stereocilium organization (occurs in auditory hair cell) [PMID 20215345]
- Sec24b acts causally upstream of or within cochlear nucleus development (results in development of cochlear labyrinth) [PMID 20215345]
- Sec24b acts causally upstream of or within auditory receptor cell morphogenesis (results in morphogenesis of auditory hair cell) [PMID 20215345]
- Sec24b acts causally upstream of or within neural tube closure [PMID 19966784]
- Sec24b acts causally upstream of or within lung morphogenesis [PMID 20215345]
- Sec24b has protein binding; input Sec23b [PMID 19966784]
- Sec24b has protein binding; input Sec23a [PMID 19966784]
Other statements:
- Sec24b (located in COPII-coated ER to Golgi transport vesicle) [PMID 23580231]
- Sec24b (part of COPII vesicle coat) [PMID 19966784]